A compound

Properties:
- Formula: C4H8NO2R

Reactions:
- this compound + 2-Oxoglutarate + Oxygen + Cl- <=> 4-Chloro-L-threonyl-[L-threonyl-carrier protein] + Succinate + CO2 + H2O (R12176, EC 1.14.20.15)
- (L-Threonyl)adenylate + Peptidyl-carrier protein <=> AMP + this compound (R12773, EC 6.2.1.70)
- ATP + L-Threonine + Peptidyl-carrier protein <=> AMP + Diphosphate + this compound (R12774, EC 6.2.1.70)

The compound described above: L-Threonyl-[L-threonyl-carrier protein]
KEGG compound C21976

Comment:
- Generic compound in reaction hierarchy
- R=L-threonyl-carrier protein

Cross-references:
- PubChem: 376219009
